TCA cycle, aerobic respiration

Organism: Saccharomyces cerevisiae S288C
Source: YeastPathways SGD 22.5

Identifier: TCA-EUK-PWY
Synonyms: TCA; TCA cycle; tricarboxylic acid cycle; citric acid cycle
Pathway class: TCA cycle
Part of: superpathway of TCA cycle and glyoxylate cycle
Linked pathways: oxaloacetate -> L-lysine biosynthesis IV -> aspartate biosynthesis; 2-oxoglutarate -> glutamate biosynthesis from ammonia -> L-glutamate biosynthesis IV; pyruvate -> glycolysis I (from glucose 6-phosphate)
References: PMID 8099357, 12855708, 9395469

Summary:
Eukaryotes have both NADP(+)-dependent isocitrate dehydrogenases (EC 1.1.1.42) and NAD(+)-dependent isocitrate dehydrogenases (EC 1.1.1.41). It has been shown that NAD(+)-IDH is involved in respiration while NADP(+)-IDH is involved in glutamate biosynthesis.

Reaction steps:
1. succinyl-CoA + ADP + phosphate <=> succinate + coenzyme A + ATP (EC 6.2.1.5; SUCCCOASYN-RXN)
   enzyme: succinyl-CoA ligase, encoded by LSC1 (YOR142W) + LSC2 (YGR244C)
   follows step 10
2. a ubiquinone + succinate [in] => a ubiquinol + fumarate [in] (EC 1.3.5.1; SUCCINATE-DEHYDROGENASE-UBIQUINONE-RXN; location: inner membrane (sensu Gram-negative Bacteria))
3. fumarate + H2O <=> (S)-malate (EC 4.2.1.2; FUMHYDR-RXN)
   enzyme: fumarate hydralase, encoded by FUM1 (YPL262W)
4. (S)-malate + NAD+ <=> oxaloacetate + NADH + H+ (EC 1.1.1.37; MALATE-DEH-RXN)
   enzyme: peroxisome malate dehydrogenase, encoded by MDH3 (YDL078C)
   enzyme: mitochondrial malate dehydrogenase, encoded by MDH1 (YKL085W)
   enzyme: cytosolic malate dehydrogenase, encoded by MDH2 (YOL126C)
5. hydrogencarbonate + pyruvate + ATP => H+ + oxaloacetate + ADP + phosphate (EC 6.4.1.1; PYRUVATE-CARBOXYLASE-RXN)
   enzyme: pyruvate carboxylase, encoded by PYC2 (YBR218C), PYC1 (YGL062W)
6. oxaloacetate + acetyl-CoA + H2O => H+ + citrate + coenzyme A (EC 2.3.3.3, 2.3.3.16, 2.3.3.1; CITSYN-RXN)
   enzyme: citrate synthase, encoded by CIT2 (YCR005C), CIT3 (YPR001W), CIT1 (YNR001C)
   follows step 4
7. citrate <=> cis-aconitate + H2O (EC 4.2.1.3; ACONITATEDEHYDR-RXN)
   enzyme: aconitate hydratase, encoded by ACO1 (YLR304C), ACO2 (YJL200C)
   follows step 8
8. cis-aconitate + H2O <=> D-threo-isocitrate (EC 4.2.1.3; ACONITATEHYDR-RXN)
   enzyme: aconitate hydratase, encoded by ACO1 (YLR304C), ACO2 (YJL200C)
9. NAD+ + D-threo-isocitrate => 2-oxoglutarate + NADH + CO2 (EC 1.1.1.286, 1.1.1.41; ISOCITRATE-DEHYDROGENASE-NAD+-RXN)
   enzyme: isocitrate dehydrogenase, encoded by IDH1 (YNL037C) + IDH2 (YOR136W); evidence: experimental, PMID 2198251
   follows step 10
10. 2-oxoglutarate + coenzyme A + NAD+ => succinyl-CoA + CO2 + NADH (EC 1.2.1.105; 2OXOGLUTARATEDEH-RXN)
   enzyme: 2-ketoglutarate dehydrogenase complex, encoded by LPD1 (YFL018C) + KGD1 (YIL125W) + KGD2 (YDR148C)

Genes (24): LSC1, LSC2, FUM1, MDH3, MDH1, MDH2, PYC2, PYC1, CIT2, CIT3, CIT1, ACO1, ACO2, IDH1, IDH2, LPD1, KGD1, KGD2, MAE1, SDH1, SDH4, SDH3, SDH2, SDH9
